Regulated entity: RNA helicases DDX5/DDX17
Type: complex
Organism: Homo sapiens
Identifier: SIGNOR-C34
Members: DDX5, DDX17

Curated causal relations that act on it:
1. DDX17 (Probable ATP-dependent RNA helicase DDX17) is a component of RNA helicases DDX5/DDX17 (complex).
  Evidence (PMID 17011493; Homo sapiens, muscle, skeletal muscle): We have found that the rna helicases p68/p72 are myod-associated proteins and that the noncoding rna sra also immunoprecipitates with myod. In vitro and in vivo experiments indicated that both p68/p72 and sra are coactivators of myod.
2. DDX5 (Probable ATP-dependent RNA helicase DDX5) is a component of RNA helicases DDX5/DDX17 (complex).
  Evidence (PMID 17011493; Homo sapiens, muscle, skeletal muscle): We have found that the rna helicases p68/p72 are myod-associated proteins and that the noncoding rna sra also immunoprecipitates with myod. In vitro and in vivo experiments indicated that both p68/p72 and sra are coactivators of myod.